RBBP7
Organism: Homo sapiens
Identifier: Q16576
Protein name: Histone-binding protein RBBP7

Regulation collected from pathway and interaction resources:
- PRKAA1 (5'-AMP-activated protein kinase catalytic subunit alpha-1) activates RBBP7 [PhosphoSite, SIGNOR; PMID 28143904]
- PRKAA1+PRKAA2+PRKAB1+PRKAB2+PRKAG1+PRKAG2+PRKAG3 complex activates RBBP7 [SIGNOR; PMID 28143904]
- PRKAG2 (5'-AMP-activated protein kinase subunit gamma-2) acts on RBBP7 [SIGNOR; PMID 28143904]
- AR (Androgen receptor) regulates transcription of RBBP7 [HTRIdb; PMID 20610535]
- Phosphorylation at Ser314 by PRKAA1 [PhosphoSite, SIGNOR; PMID 28143904]; PRKAG2 [SIGNOR; PMID 28143904]; PRKAG1 [SIGNOR; PMID 28143904]; PRKAG3 [SIGNOR; PMID 28143904]; PRKAB1 [SIGNOR; PMID 28143904]; PRKAB2 [SIGNOR; PMID 28143904]; PRKAA2 [SIGNOR; PMID 28143904]
- Binding partners, no direction known: APPL1 [Cui2007, HPRD, NetPath, Wang; PMID 15016378]; APPL2 [CancerCellMap, Cui2007, HPRD, NetPath, Wang; PMID 15016378]; ATG10 [SPIKE; PMID 20562859]; BPTF [HINT, SPIKE; PMID 14609955, 33961781]; BRCA1 [HINT, HPRD, InnateDB, Lit-BM-17, SPIKE; PMID 10220405, 11394910, 11746496, 16713569]; CHD3 [HINT, IntAct; PMID 28977666, 33961781]; CHD4 [HINT, IntAct; PMID 28977666, 33961781, 9790534]; DHX30 [HPRD, SPIKE; PMID 17255935]; EZH2 [HINT, InnateDB; PMID 26496610, 33961781, 24457600]; H4C6 [DIP, HINT, IntAct, Lit-BM-17; PMID 18571423, 19862764, 20953179, 9427644]; HDAC1 [HINT, HPRD, IntAct, SPIKE, Wang; PMID 17255935, 19703393, 21258344, 23752268, 26496610, 33961781, 35271311, 9150135, 15451426, 17145710]; HDAC2 [HINT, HPRD, Wang; PMID 21258344, 33961781, 35271311, 15451426]; MBD3 [HINT, HPRD, Lit-BM-17; PMID 10444591, 25123934, 33961781, 26186194, 27705803]; MBD3L2 [HINT, InnateDB; PMID 15701600, 33961781]; MTA2 [HINT, HPRD, IntAct; PMID 19703393, 20714342, 28179136, 33961781, 14645126]; NCOR1 [SPIKE, Wang; PMID 17255935]; NR2E3 [HPRD, SPIKE; PMID 17255935]; RB1 [BioGRID, HINT, HPRD; PMID 2005966, 10220405, 7503932]; RBBP4 [HINT, HPRD, SPIKE, Wang; PMID 17255935, 33961781, 35271311, 15451426]; SAP30 [HINT, HPRD, Wang; PMID 26496610, 33961781, 9651585, 15451426]; SIN3A [HINT, HPRD, SPIKE, Wang; PMID 17255935, 33961781, 9651585, 15451426]; SIN3B [HINT, Wang; PMID 26496610, 33961781]

Intercellular roles and location: intracellular
NetPath pathways: Epidermal growth factor receptor (EGFR)